Reaction: ent-kaur-16-en-19-al (MNXM1364076) + Reduced flavin (MNXM728242) + O2 (MNXM735438) = ent-kaur-16-en-19-oate (MNXM728350) + Flavin (MNXM729101) + H2O (WATER)
Not balanced or not checked.
Compounds:
- ent-kaur-16-en-19-al (MNXM1364076; chebi:15418), C20H30O, charge 0, SMILES C=C1C[C@@]23CC[C@H]4[C@@](C)(CCC[C@@]4(C)C=O)[C@@H]2CC[C@@H]1C3
- Reduced flavin (MNXM728242; seedM:cpd21035), C12H11N4O2*, charge 0, SMILES [*]N1C2=CC(C)=C(C)C=C2NC2C(=O)NC(=O)N=C21
- O2 (MNXM735438; chebi:15379), O2, charge 0, SMILES O=O
- ent-kaur-16-en-19-oate (MNXM728350; chebi:57297), C20H29O2, charge -1, SMILES C=C1C[C@@]23CC[C@H]4[C@@](C)(CCC[C@@]4(C)C(=O)[O-])[C@@H]2CC[C@@H]1C3
- Flavin (MNXM729101; seedM:cpd11630), C12H9N4O2*, charge 0, SMILES [*]N1C2=CC(C)=C(C)C=C2N=C2C(=O)NC(=O)N=C21
- H2O (WATER; mnx:WATER), H2O, charge 0, SMILES [H]O[H]

The same reaction in each source database:
- ModelSEED: O2 + Kaurenal + Reduced flavin = H2O + 2 H+ + Kaurenic acid + Flavin

Names: ent-kaur-16-ene,NADPH:oxygen oxidoreductase (hydroxylating); ent-kaurenal 19-hydroxylase

Source identifiers: ModelSEED rxn41106
MetaNetX MNXR183862
